MNXR151556: 3-Hydroxy-3-(4-methylpent-3-en-1-yl)-glutaryl-CoA-lyase

Reaction: 7-methyl-3-oxooctanoyl-CoA (MNXM10424) + acetate (MNXM26) = 3-hydroxy-3-(4-methylpent-3-en-1-yl)glutaryl-CoA (MNXM2078)
Not balanced or not checked.

The same reaction in each source database:
- ModelSEED rxn06638 (3-Hydroxy-3-(4-methylpent-3-en-1-yl)-glutaryl-CoA-lyase): 2 H+ + 3-Hydroxy-3-(4-methylpent-3-en-1-yl)glutaryl-CoA = Acetate + 7-Methyl-3-oxooctanoyl-CoA
